Triacylglycerol degradation in Phaeodactylum tricornutum CCAP 1055/1 (part 1 of 2)
Subsystem of iLB1027_lipid, a genome-scale metabolic model of Phaeodactylum tricornutum CCAP 1055/1. It holds 171 reactions and 12 genes.

1. Triacylglycerol acylhydrolase (16:1(9Z)/20:4(5Z,8Z,11Z,14Z)/20:4(5Z,8Z,11Z,14Z))
   H2O + Triacylglycerol (16:1(9Z)/20:4(5Z,8Z,11Z,14Z)/20:4(5Z,8Z,11Z,14Z)) -> 1,2-Diacyl-sn-glycerol(16:1(9Z)/20:4(5Z,8Z,11Z,14Z)) + Arachidonic acid + H+  (cytosol)
   Genes: PHATRDRAFT_46753 or PHATRDRAFT_37711 or PHATRDRAFT_1971 or PHATRDRAFT_48799 or PHATRDRAFT_43463 or PHATRDRAFT_50397 or PHATRDRAFT_54974

2. Diacylglycerol acylhydrolase (16:1(9Z)/20:4(5Z,8Z,11Z,14Z))
   1,2-Diacyl-sn-glycerol(16:1(9Z)/20:4(5Z,8Z,11Z,14Z)) + H2O -> Arachidonic acid + H+ + 1-acylglycerol (16:1(9Z))  (cytosol)
   Genes: PHATRDRAFT_46753 or PHATRDRAFT_37711 or PHATRDRAFT_1971 or PHATRDRAFT_48799 or PHATRDRAFT_47614 or PHATRDRAFT_44231 or PHATRDRAFT_54974

3. 1-acylglycerol acylhydrolase (16:1(9Z))
   H2O + 1-acylglycerol (16:1(9Z)) -> Glycerol + H+ + Hexadecenoate (n-C16:1)  (cytosol)
   Genes: PHATRDRAFT_46753 or PHATRDRAFT_37711 or PHATRDRAFT_43593 or PHATRDRAFT_54974 or PHATRDRAFT_41254 or PHATRDRAFT_34489

4. Triacylglycerol acylhydrolase (16:1(9Z)/14:0/18:3(6Z,9Z,12Z))
   H2O + Triacylglycerol (16:1(9Z)/14:0/18:3(6Z,9Z,12Z)) -> 1,2-Diacyl-sn-glycerol(16:1(9Z)/14:0) + H+ + Gamma-linolenic acid  (cytosol)
   Genes: PHATRDRAFT_46753 or PHATRDRAFT_37711 or PHATRDRAFT_1971 or PHATRDRAFT_48799 or PHATRDRAFT_43463 or PHATRDRAFT_50397 or PHATRDRAFT_54974

5. Diacylglycerol acylhydrolase (16:1(9Z)/14:0)
   1,2-Diacyl-sn-glycerol(16:1(9Z)/14:0) + H2O -> H+ + 1-acylglycerol (16:1(9Z)) + Tetradecanoate (n-C14:0)  (cytosol)
   Genes: PHATRDRAFT_46753 or PHATRDRAFT_37711 or PHATRDRAFT_1971 or PHATRDRAFT_48799 or PHATRDRAFT_47614 or PHATRDRAFT_44231 or PHATRDRAFT_54974

6. Triacylglycerol acylhydrolase (16:0/16:0/18:3(6Z,9Z,12Z))
   H2O + Triacylglycerol (16:0/16:0/18:3(6Z,9Z,12Z)) -> 1,2-Diacyl-sn-glycerol (dihexadecanoyl, n-C16:0) + H+ + Gamma-linolenic acid  (cytosol)
   Genes: PHATRDRAFT_46753 or PHATRDRAFT_37711 or PHATRDRAFT_1971 or PHATRDRAFT_48799 or PHATRDRAFT_43463 or PHATRDRAFT_50397 or PHATRDRAFT_54974

7. Diacylglycerol acylhydrolase (16:0/16:0)
   1,2-Diacyl-sn-glycerol (dihexadecanoyl, n-C16:0) + H2O -> H+ + Hexadecanoate (n-C16:0) + 1-monoacylglycerol (16:0)  (cytosol)
   Genes: PHATRDRAFT_46753 or PHATRDRAFT_37711 or PHATRDRAFT_1971 or PHATRDRAFT_48799 or PHATRDRAFT_47614 or PHATRDRAFT_44231 or PHATRDRAFT_54974

8. 1-acylglycerol acylhydrolase (16:0)
   H2O + 1-monoacylglycerol (16:0) -> Glycerol + H+ + Hexadecanoate (n-C16:0)  (cytosol)
   Genes: PHATRDRAFT_46753 or PHATRDRAFT_37711 or PHATRDRAFT_43593 or PHATRDRAFT_54974 or PHATRDRAFT_41254 or PHATRDRAFT_34489

9. Triacylglycerol acylhydrolase (18:2(9Z,12Z)/20:5(5Z,8Z,11Z,14Z,17Z)/20:4(5Z,8Z,11Z,14Z))
   H2O + Triacylglycerol (18:2(9Z,12Z)/20:5(5Z,8Z,11Z,14Z,17Z)/20:4(5Z,8Z,11Z,14Z)) -> 1,2-Diacyl-sn-glycerol(18:2(9Z,12Z)/20:5(5Z,8Z,11Z,14Z,17Z)) + Arachidonic acid + H+  (cytosol)
   Genes: PHATRDRAFT_46753 or PHATRDRAFT_37711 or PHATRDRAFT_1971 or PHATRDRAFT_48799 or PHATRDRAFT_43463 or PHATRDRAFT_50397 or PHATRDRAFT_54974

10. Diacylglycerol acylhydrolase (18:2(9Z,12Z)/20:5(5Z,8Z,11Z,14Z,17Z))
   1,2-Diacyl-sn-glycerol(18:2(9Z,12Z)/20:5(5Z,8Z,11Z,14Z,17Z)) + H2O -> H+ + 1-acylglycerol (18:2(9Z,12Z)) + Timnodonic acid C20:5, n-3  (cytosol)
   Genes: PHATRDRAFT_46753 or PHATRDRAFT_37711 or PHATRDRAFT_1971 or PHATRDRAFT_48799 or PHATRDRAFT_47614 or PHATRDRAFT_44231 or PHATRDRAFT_54974

11. 1-acylglycerol acylhydrolase (18:2(9Z,12Z))
   H2O + 1-acylglycerol (18:2(9Z,12Z)) -> Glycerol + H+ + Linoleic acid (all cis C18:2) n-6  (cytosol)
   Genes: PHATRDRAFT_46753 or PHATRDRAFT_37711 or PHATRDRAFT_43593 or PHATRDRAFT_54974 or PHATRDRAFT_41254 or PHATRDRAFT_34489

12. Triacylglycerol acylhydrolase (18:2(9Z,12Z)/20:5(5Z,8Z,11Z,14Z,17Z)/18:2(9Z,12Z))
   H2O + Triacylglycerol (18:2(9Z,12Z)/20:5(5Z,8Z,11Z,14Z,17Z)/18:2(9Z,12Z)) -> 1,2-Diacyl-sn-glycerol(18:2(9Z,12Z)/20:5(5Z,8Z,11Z,14Z,17Z)) + H+ + Linoleic acid (all cis C18:2) n-6  (cytosol)
   Genes: PHATRDRAFT_46753 or PHATRDRAFT_37711 or PHATRDRAFT_1971 or PHATRDRAFT_48799 or PHATRDRAFT_43463 or PHATRDRAFT_50397 or PHATRDRAFT_54974

13. Triacylglycerol acylhydrolase (18:2(9Z,12Z)/20:5(5Z,8Z,11Z,14Z,17Z)/18:3(6Z,9Z,12Z))
   H2O + Triacylglycerol (18:2(9Z,12Z)/20:5(5Z,8Z,11Z,14Z,17Z)/18:3(6Z,9Z,12Z)) -> 1,2-Diacyl-sn-glycerol(18:2(9Z,12Z)/20:5(5Z,8Z,11Z,14Z,17Z)) + H+ + Gamma-linolenic acid  (cytosol)
   Genes: PHATRDRAFT_46753 or PHATRDRAFT_37711 or PHATRDRAFT_1971 or PHATRDRAFT_48799 or PHATRDRAFT_43463 or PHATRDRAFT_50397 or PHATRDRAFT_54974

14. Triacylglycerol acylhydrolase (14:0/14:0/16:1(9Z))
   H2O + Triacylglycerol (14:0/14:0/16:1(9Z)) -> 1,2-Diacyl-sn-glycerol (ditetradecanoyl, n-C14:0) + H+ + Hexadecenoate (n-C16:1)  (cytosol)
   Genes: PHATRDRAFT_46753 or PHATRDRAFT_37711 or PHATRDRAFT_1971 or PHATRDRAFT_48799 or PHATRDRAFT_43463 or PHATRDRAFT_50397 or PHATRDRAFT_54974

15. Diacylglycerol acylhydrolase (14:0/14:0)
   1,2-Diacyl-sn-glycerol (ditetradecanoyl, n-C14:0) + H2O -> H+ + 1-acylglycerol (14:0) + Tetradecanoate (n-C14:0)  (cytosol)
   Genes: PHATRDRAFT_46753 or PHATRDRAFT_37711 or PHATRDRAFT_1971 or PHATRDRAFT_48799 or PHATRDRAFT_47614 or PHATRDRAFT_44231 or PHATRDRAFT_54974

16. 1-acylglycerol acylhydrolase (14:0)
   H2O + 1-acylglycerol (14:0) -> Glycerol + H+ + Tetradecanoate (n-C14:0)  (cytosol)
   Genes: PHATRDRAFT_46753 or PHATRDRAFT_37711 or PHATRDRAFT_43593 or PHATRDRAFT_54974 or PHATRDRAFT_41254 or PHATRDRAFT_34489

17. Triacylglycerol acylhydrolase (16:0/14:0/16:0)
   H2O + Triacylglycerol (16:0/14:0/16:0) -> 1,2-Diacyl-sn-glycerol(16:0/14:0) + H+ + Hexadecanoate (n-C16:0)  (cytosol)
   Genes: PHATRDRAFT_46753 or PHATRDRAFT_37711 or PHATRDRAFT_1971 or PHATRDRAFT_48799 or PHATRDRAFT_43463 or PHATRDRAFT_50397 or PHATRDRAFT_54974

18. Diacylglycerol acylhydrolase (16:0/14:0)
   1,2-Diacyl-sn-glycerol(16:0/14:0) + H2O -> H+ + 1-monoacylglycerol (16:0) + Tetradecanoate (n-C14:0)  (cytosol)
   Genes: PHATRDRAFT_46753 or PHATRDRAFT_37711 or PHATRDRAFT_1971 or PHATRDRAFT_48799 or PHATRDRAFT_47614 or PHATRDRAFT_44231 or PHATRDRAFT_54974

19. Triacylglycerol acylhydrolase (22:6(4Z,7Z,10Z,13Z,16Z,19Z)/20:5(5Z,8Z,11Z,14Z,17Z)/20:4(5Z,8Z,11Z,14Z))
   H2O + Triacylglycerol (22:6(4Z,7Z,10Z,13Z,16Z,19Z)/20:5(5Z,8Z,11Z,14Z,17Z)/20:4(5Z,8Z,11Z,14Z)) -> 1,2-Diacyl-sn-glycerol(22:6(4Z,7Z,10Z,13Z,16Z,19Z)/20:5(5Z,8Z,11Z,14Z,17Z)) + Arachidonic acid + H+  (cytosol)
   Genes: PHATRDRAFT_46753 or PHATRDRAFT_37711 or PHATRDRAFT_1971 or PHATRDRAFT_48799 or PHATRDRAFT_43463 or PHATRDRAFT_50397 or PHATRDRAFT_54974

20. Diacylglycerol acylhydrolase (22:6(4Z,7Z,10Z,13Z,16Z,19Z)/20:5(5Z,8Z,11Z,14Z,17Z))
   1,2-Diacyl-sn-glycerol(22:6(4Z,7Z,10Z,13Z,16Z,19Z)/20:5(5Z,8Z,11Z,14Z,17Z)) + H2O -> H+ + 1-acylglycerol (22:6(4Z,7Z,10Z,13Z,16Z,19Z)) + Timnodonic acid C20:5, n-3  (cytosol)
   Genes: PHATRDRAFT_46753 or PHATRDRAFT_37711 or PHATRDRAFT_1971 or PHATRDRAFT_48799 or PHATRDRAFT_47614 or PHATRDRAFT_44231 or PHATRDRAFT_54974

21. 1-acylglycerol acylhydrolase (22:6(4Z,7Z,10Z,13Z,16Z,19Z))
   H2O + 1-acylglycerol (22:6(4Z,7Z,10Z,13Z,16Z,19Z)) -> Cervonic acid, C22:6 n-3 + Glycerol + H+  (cytosol)
   Genes: PHATRDRAFT_46753 or PHATRDRAFT_37711 or PHATRDRAFT_43593 or PHATRDRAFT_54974 or PHATRDRAFT_41254 or PHATRDRAFT_34489

22. Triacylglycerol acylhydrolase (14:0/20:4(5Z,8Z,11Z,14Z)/16:1(9Z))
   H2O + Triacylglycerol (14:0/20:4(5Z,8Z,11Z,14Z)/16:1(9Z)) -> 1,2-Diacyl-sn-glycerol(14:0/20:4(5Z,8Z,11Z,14Z)) + H+ + Hexadecenoate (n-C16:1)  (cytosol)
   Genes: PHATRDRAFT_46753 or PHATRDRAFT_37711 or PHATRDRAFT_1971 or PHATRDRAFT_48799 or PHATRDRAFT_43463 or PHATRDRAFT_50397 or PHATRDRAFT_54974

23. Diacylglycerol acylhydrolase (14:0/20:4(5Z,8Z,11Z,14Z))
   1,2-Diacyl-sn-glycerol(14:0/20:4(5Z,8Z,11Z,14Z)) + H2O -> Arachidonic acid + H+ + 1-acylglycerol (14:0)  (cytosol)
   Genes: PHATRDRAFT_46753 or PHATRDRAFT_37711 or PHATRDRAFT_1971 or PHATRDRAFT_48799 or PHATRDRAFT_47614 or PHATRDRAFT_44231 or PHATRDRAFT_54974

24. Triacylglycerol acylhydrolase (18:1(9Z)/16:1(9Z)/18:1(9Z))
   H2O + Triacylglycerol (18:1(9Z)/16:1(9Z)/18:1(9Z)) -> 1,2-Diacyl-sn-glycerol (1-(9Z)-octadecenoyl,2-(9Z)-hexadecenoyl, 18:1(9Z)/16:1(9Z)) + H+ + Octadecenoate (n-C18:1)  (cytosol)
   Genes: PHATRDRAFT_46753 or PHATRDRAFT_37711 or PHATRDRAFT_1971 or PHATRDRAFT_48799 or PHATRDRAFT_43463 or PHATRDRAFT_50397 or PHATRDRAFT_54974

25. Diacylglycerol acylhydrolase (18:1(9Z)/16:1(9Z))
   1,2-Diacyl-sn-glycerol (1-(9Z)-octadecenoyl,2-(9Z)-hexadecenoyl, 18:1(9Z)/16:1(9Z)) + H2O -> H+ + Hexadecenoate (n-C16:1) + 1-monoacylglycerol (18:1(9Z))  (cytosol)
   Genes: PHATRDRAFT_46753 or PHATRDRAFT_37711 or PHATRDRAFT_1971 or PHATRDRAFT_48799 or PHATRDRAFT_47614 or PHATRDRAFT_44231 or PHATRDRAFT_54974

26. 1-acylglycerol acylhydrolase (18:1(9Z))
   H2O + 1-monoacylglycerol (18:1(9Z)) -> Glycerol + H+ + Octadecenoate (n-C18:1)  (cytosol)
   Genes: PHATRDRAFT_46753 or PHATRDRAFT_37711 or PHATRDRAFT_43593 or PHATRDRAFT_54974 or PHATRDRAFT_41254 or PHATRDRAFT_34489

27. Triacylglycerol acylhydrolase (18:1(9Z)/16:0/16:0)
   H2O + Triacylglycerol (18:1(9Z)/16:0/16:0) -> 1,2-Diacyl-sn-glycerol (1-(9Z)-octadecenoyl,2-hexadecanoyl, 18:1(9Z)/16:0) + H+ + Hexadecanoate (n-C16:0)  (cytosol)
   Genes: PHATRDRAFT_46753 or PHATRDRAFT_37711 or PHATRDRAFT_1971 or PHATRDRAFT_48799 or PHATRDRAFT_43463 or PHATRDRAFT_50397 or PHATRDRAFT_54974

28. Diacylglycerol acylhydrolase (18:1(9Z)/16:0)
   1,2-Diacyl-sn-glycerol (1-(9Z)-octadecenoyl,2-hexadecanoyl, 18:1(9Z)/16:0) + H2O -> H+ + Hexadecanoate (n-C16:0) + 1-monoacylglycerol (18:1(9Z))  (cytosol)
   Genes: PHATRDRAFT_46753 or PHATRDRAFT_37711 or PHATRDRAFT_1971 or PHATRDRAFT_48799 or PHATRDRAFT_47614 or PHATRDRAFT_44231 or PHATRDRAFT_54974

29. Triacylglycerol acylhydrolase (16:0/20:4(5Z,8Z,11Z,14Z)/16:0)
   H2O + Triacylglycerol (16:0/20:4(5Z,8Z,11Z,14Z)/16:0) -> 1,2-Diacyl-sn-glycerol(16:0/20:4(5Z,8Z,11Z,14Z)) + H+ + Hexadecanoate (n-C16:0)  (cytosol)
   Genes: PHATRDRAFT_46753 or PHATRDRAFT_37711 or PHATRDRAFT_1971 or PHATRDRAFT_48799 or PHATRDRAFT_43463 or PHATRDRAFT_50397 or PHATRDRAFT_54974

30. Diacylglycerol acylhydrolase (16:0/20:4(5Z,8Z,11Z,14Z))
   1,2-Diacyl-sn-glycerol(16:0/20:4(5Z,8Z,11Z,14Z)) + H2O -> Arachidonic acid + H+ + 1-monoacylglycerol (16:0)  (cytosol)
   Genes: PHATRDRAFT_46753 or PHATRDRAFT_37711 or PHATRDRAFT_1971 or PHATRDRAFT_48799 or PHATRDRAFT_47614 or PHATRDRAFT_44231 or PHATRDRAFT_54974

31. Triacylglycerol acylhydrolase (16:1(9Z)/14:0/18:2(9Z,12Z))
   H2O + Triacylglycerol (16:1(9Z)/14:0/18:2(9Z,12Z)) -> 1,2-Diacyl-sn-glycerol(16:1(9Z)/14:0) + H+ + Linoleic acid (all cis C18:2) n-6  (cytosol)
   Genes: PHATRDRAFT_46753 or PHATRDRAFT_37711 or PHATRDRAFT_1971 or PHATRDRAFT_48799 or PHATRDRAFT_43463 or PHATRDRAFT_50397 or PHATRDRAFT_54974

32. Triacylglycerol acylhydrolase (16:0/16:0/18:2(9Z,12Z))
   H2O + Triacylglycerol (16:0/16:0/18:2(9Z,12Z)) -> 1,2-Diacyl-sn-glycerol (dihexadecanoyl, n-C16:0) + H+ + Linoleic acid (all cis C18:2) n-6  (cytosol)
   Genes: PHATRDRAFT_46753 or PHATRDRAFT_37711 or PHATRDRAFT_1971 or PHATRDRAFT_48799 or PHATRDRAFT_43463 or PHATRDRAFT_50397 or PHATRDRAFT_54974

33. Triacylglycerol acylhydrolase (22:6(4Z,7Z,10Z,13Z,16Z,19Z)/20:5(5Z,8Z,11Z,14Z,17Z)/22:6(4Z,7Z,10Z,13Z,16Z,19Z))
   H2O + Triacylglycerol (22:6(4Z,7Z,10Z,13Z,16Z,19Z)/20:5(5Z,8Z,11Z,14Z,17Z)/22:6(4Z,7Z,10Z,13Z,16Z,19Z)) -> 1,2-Diacyl-sn-glycerol(22:6(4Z,7Z,10Z,13Z,16Z,19Z)/20:5(5Z,8Z,11Z,14Z,17Z)) + Cervonic acid, C22:6 n-3 + H+  (cytosol)
   Genes: PHATRDRAFT_46753 or PHATRDRAFT_37711 or PHATRDRAFT_1971 or PHATRDRAFT_48799 or PHATRDRAFT_43463 or PHATRDRAFT_50397 or PHATRDRAFT_54974

34. Triacylglycerol acylhydrolase (14:0/20:5(5Z,8Z,11Z,14Z,17Z)/18:3(6Z,9Z,12Z))
   H2O + Triacylglycerol (14:0/20:5(5Z,8Z,11Z,14Z,17Z)/18:3(6Z,9Z,12Z)) -> 1,2-Diacyl-sn-glycerol(14:0/20:5(5Z,8Z,11Z,14Z,17Z)) + H+ + Gamma-linolenic acid  (cytosol)
   Genes: PHATRDRAFT_46753 or PHATRDRAFT_37711 or PHATRDRAFT_1971 or PHATRDRAFT_48799 or PHATRDRAFT_43463 or PHATRDRAFT_50397 or PHATRDRAFT_54974

35. Diacylglycerol acylhydrolase (14:0/20:5(5Z,8Z,11Z,14Z,17Z))
   1,2-Diacyl-sn-glycerol(14:0/20:5(5Z,8Z,11Z,14Z,17Z)) + H2O -> H+ + 1-acylglycerol (14:0) + Timnodonic acid C20:5, n-3  (cytosol)
   Genes: PHATRDRAFT_46753 or PHATRDRAFT_37711 or PHATRDRAFT_1971 or PHATRDRAFT_48799 or PHATRDRAFT_47614 or PHATRDRAFT_44231 or PHATRDRAFT_54974

36. Triacylglycerol acylhydrolase (16:0/16:1(9Z)/18:3(6Z,9Z,12Z))
   H2O + Triacylglycerol (16:0/16:1(9Z)/18:3(6Z,9Z,12Z)) -> 1,2-Diacyl-sn-glycerol(16:0/16:1(9Z)) + H+ + Gamma-linolenic acid  (cytosol)
   Genes: PHATRDRAFT_46753 or PHATRDRAFT_37711 or PHATRDRAFT_1971 or PHATRDRAFT_48799 or PHATRDRAFT_43463 or PHATRDRAFT_50397 or PHATRDRAFT_54974

37. Diacylglycerol acylhydrolase (16:0/16:1(9Z))
   1,2-Diacyl-sn-glycerol(16:0/16:1(9Z)) + H2O -> H+ + Hexadecenoate (n-C16:1) + 1-monoacylglycerol (16:0)  (cytosol)
   Genes: PHATRDRAFT_46753 or PHATRDRAFT_37711 or PHATRDRAFT_1971 or PHATRDRAFT_48799 or PHATRDRAFT_47614 or PHATRDRAFT_44231 or PHATRDRAFT_54974

38. Triacylglycerol acylhydrolase (18:2(9Z,12Z)/16:0/16:1(9Z))
   H2O + Triacylglycerol (18:2(9Z,12Z)/16:0/16:1(9Z)) -> 1,2-Diacyl-sn-glycerol(18:2(9Z,12Z)/16:0) + H+ + Hexadecenoate (n-C16:1)  (cytosol)
   Genes: PHATRDRAFT_46753 or PHATRDRAFT_37711 or PHATRDRAFT_1971 or PHATRDRAFT_48799 or PHATRDRAFT_43463 or PHATRDRAFT_50397 or PHATRDRAFT_54974

39. Diacylglycerol acylhydrolase (18:2(9Z,12Z)/16:0)
   1,2-Diacyl-sn-glycerol(18:2(9Z,12Z)/16:0) + H2O -> H+ + Hexadecanoate (n-C16:0) + 1-acylglycerol (18:2(9Z,12Z))  (cytosol)
   Genes: PHATRDRAFT_46753 or PHATRDRAFT_37711 or PHATRDRAFT_1971 or PHATRDRAFT_48799 or PHATRDRAFT_47614 or PHATRDRAFT_44231 or PHATRDRAFT_54974

40. Triacylglycerol acylhydrolase (14:0/20:5(5Z,8Z,11Z,14Z,17Z)/22:6(4Z,7Z,10Z,13Z,16Z,19Z))
   H2O + Triacylglycerol (14:0/20:5(5Z,8Z,11Z,14Z,17Z)/22:6(4Z,7Z,10Z,13Z,16Z,19Z)) -> 1,2-Diacyl-sn-glycerol(14:0/20:5(5Z,8Z,11Z,14Z,17Z)) + Cervonic acid, C22:6 n-3 + H+  (cytosol)
   Genes: PHATRDRAFT_46753 or PHATRDRAFT_37711 or PHATRDRAFT_1971 or PHATRDRAFT_48799 or PHATRDRAFT_43463 or PHATRDRAFT_50397 or PHATRDRAFT_54974

41. Triacylglycerol acylhydrolase (14:0/20:5(5Z,8Z,11Z,14Z,17Z)/18:2(9Z,12Z))
   H2O + Triacylglycerol (14:0/20:5(5Z,8Z,11Z,14Z,17Z)/18:2(9Z,12Z)) -> 1,2-Diacyl-sn-glycerol(14:0/20:5(5Z,8Z,11Z,14Z,17Z)) + H+ + Linoleic acid (all cis C18:2) n-6  (cytosol)
   Genes: PHATRDRAFT_46753 or PHATRDRAFT_37711 or PHATRDRAFT_1971 or PHATRDRAFT_48799 or PHATRDRAFT_43463 or PHATRDRAFT_50397 or PHATRDRAFT_54974

42. Triacylglycerol acylhydrolase (18:1(9Z)/20:5(5Z,8Z,11Z,14Z,17Z)/22:6(4Z,7Z,10Z,13Z,16Z,19Z))
   H2O + Triacylglycerol (18:1(9Z)/20:5(5Z,8Z,11Z,14Z,17Z)/22:6(4Z,7Z,10Z,13Z,16Z,19Z)) -> 1,2-Diacyl-sn-glycerol(18:1(9Z)/20:5(5Z,8Z,11Z,14Z,17Z)) + Cervonic acid, C22:6 n-3 + H+  (cytosol)
   Genes: PHATRDRAFT_46753 or PHATRDRAFT_37711 or PHATRDRAFT_1971 or PHATRDRAFT_48799 or PHATRDRAFT_43463 or PHATRDRAFT_50397 or PHATRDRAFT_54974

43. Diacylglycerol acylhydrolase (18:1(9Z)/20:5(5Z,8Z,11Z,14Z,17Z))
   1,2-Diacyl-sn-glycerol(18:1(9Z)/20:5(5Z,8Z,11Z,14Z,17Z)) + H2O -> H+ + 1-monoacylglycerol (18:1(9Z)) + Timnodonic acid C20:5, n-3  (cytosol)
   Genes: PHATRDRAFT_46753 or PHATRDRAFT_37711 or PHATRDRAFT_1971 or PHATRDRAFT_48799 or PHATRDRAFT_47614 or PHATRDRAFT_44231 or PHATRDRAFT_54974

44. Triacylglycerol acylhydrolase (16:1(9Z)/16:0/18:2(9Z,12Z))
   H2O + Triacylglycerol (16:1(9Z)/16:0/18:2(9Z,12Z)) -> 1,2-Diacyl-sn-glycerol(16:1(9Z)/16:0) + H+ + Linoleic acid (all cis C18:2) n-6  (cytosol)
   Genes: PHATRDRAFT_46753 or PHATRDRAFT_37711 or PHATRDRAFT_1971 or PHATRDRAFT_48799 or PHATRDRAFT_43463 or PHATRDRAFT_50397 or PHATRDRAFT_54974

45. Diacylglycerol acylhydrolase (16:1(9Z)/16:0)
   1,2-Diacyl-sn-glycerol(16:1(9Z)/16:0) + H2O -> H+ + Hexadecanoate (n-C16:0) + 1-acylglycerol (16:1(9Z))  (cytosol)
   Genes: PHATRDRAFT_46753 or PHATRDRAFT_37711 or PHATRDRAFT_1971 or PHATRDRAFT_48799 or PHATRDRAFT_47614 or PHATRDRAFT_44231 or PHATRDRAFT_54974

46. Triacylglycerol acylhydrolase (14:0/20:5(5Z,8Z,11Z,14Z,17Z)/20:4(5Z,8Z,11Z,14Z))
   H2O + Triacylglycerol (14:0/20:5(5Z,8Z,11Z,14Z,17Z)/20:4(5Z,8Z,11Z,14Z)) -> 1,2-Diacyl-sn-glycerol(14:0/20:5(5Z,8Z,11Z,14Z,17Z)) + Arachidonic acid + H+  (cytosol)
   Genes: PHATRDRAFT_46753 or PHATRDRAFT_37711 or PHATRDRAFT_1971 or PHATRDRAFT_48799 or PHATRDRAFT_43463 or PHATRDRAFT_50397 or PHATRDRAFT_54974

47. Triacylglycerol acylhydrolase (14:0/20:5(5Z,8Z,11Z,14Z,17Z)/14:0)
   H2O + Triacylglycerol (14:0/20:5(5Z,8Z,11Z,14Z,17Z)/14:0) -> 1,2-Diacyl-sn-glycerol(14:0/20:5(5Z,8Z,11Z,14Z,17Z)) + H+ + Tetradecanoate (n-C14:0)  (cytosol)
   Genes: PHATRDRAFT_46753 or PHATRDRAFT_37711 or PHATRDRAFT_1971 or PHATRDRAFT_48799 or PHATRDRAFT_43463 or PHATRDRAFT_50397 or PHATRDRAFT_54974

48. Triacylglycerol acylhydrolase (18:1(9Z)/16:0/16:1(9Z))
   H2O + Triacylglycerol (18:1(9Z)/16:0/16:1(9Z)) -> 1,2-Diacyl-sn-glycerol (1-(9Z)-octadecenoyl,2-hexadecanoyl, 18:1(9Z)/16:0) + H+ + Hexadecenoate (n-C16:1)  (cytosol)
   Genes: PHATRDRAFT_46753 or PHATRDRAFT_37711 or PHATRDRAFT_1971 or PHATRDRAFT_48799 or PHATRDRAFT_43463 or PHATRDRAFT_50397 or PHATRDRAFT_54974

49. Triacylglycerol acylhydrolase (16:0/20:5(5Z,8Z,11Z,14Z,17Z)/18:3(6Z,9Z,12Z))
   H2O + Triacylglycerol (16:0/20:5(5Z,8Z,11Z,14Z,17Z)/18:3(6Z,9Z,12Z)) -> 1,2-Diacyl-sn-glycerol(16:0/20:5(5Z,8Z,11Z,14Z,17Z)) + H+ + Gamma-linolenic acid  (cytosol)
   Genes: PHATRDRAFT_46753 or PHATRDRAFT_37711 or PHATRDRAFT_1971 or PHATRDRAFT_48799 or PHATRDRAFT_43463 or PHATRDRAFT_50397 or PHATRDRAFT_54974

50. Diacylglycerol acylhydrolase (16:0/20:5(5Z,8Z,11Z,14Z,17Z))
   1,2-Diacyl-sn-glycerol(16:0/20:5(5Z,8Z,11Z,14Z,17Z)) + H2O -> H+ + 1-monoacylglycerol (16:0) + Timnodonic acid C20:5, n-3  (cytosol)
   Genes: PHATRDRAFT_46753 or PHATRDRAFT_37711 or PHATRDRAFT_1971 or PHATRDRAFT_48799 or PHATRDRAFT_47614 or PHATRDRAFT_44231 or PHATRDRAFT_54974

51. Triacylglycerol acylhydrolase (16:1(9Z)/16:1(9Z)/18:3(6Z,9Z,12Z))
   H2O + Triacylglycerol (16:1(9Z)/16:1(9Z)/18:3(6Z,9Z,12Z)) -> 1,2-Diacyl-sn-glycerol (dihexadec-9-enoyl, n-C16:1) + H+ + Gamma-linolenic acid  (cytosol)
   Genes: PHATRDRAFT_46753 or PHATRDRAFT_37711 or PHATRDRAFT_1971 or PHATRDRAFT_48799 or PHATRDRAFT_43463 or PHATRDRAFT_50397 or PHATRDRAFT_54974

52. Diacylglycerol acylhydrolase (16:1(9Z)/16:1(9Z))
   1,2-Diacyl-sn-glycerol (dihexadec-9-enoyl, n-C16:1) + H2O -> H+ + Hexadecenoate (n-C16:1) + 1-acylglycerol (16:1(9Z))  (cytosol)
   Genes: PHATRDRAFT_46753 or PHATRDRAFT_37711 or PHATRDRAFT_1971 or PHATRDRAFT_48799 or PHATRDRAFT_47614 or PHATRDRAFT_44231 or PHATRDRAFT_54974

53. Triacylglycerol acylhydrolase (16:1(9Z)/20:4(5Z,8Z,11Z,14Z)/16:0)
   H2O + Triacylglycerol (16:1(9Z)/20:4(5Z,8Z,11Z,14Z)/16:0) -> 1,2-Diacyl-sn-glycerol(16:1(9Z)/20:4(5Z,8Z,11Z,14Z)) + H+ + Hexadecanoate (n-C16:0)  (cytosol)
   Genes: PHATRDRAFT_46753 or PHATRDRAFT_37711 or PHATRDRAFT_1971 or PHATRDRAFT_48799 or PHATRDRAFT_43463 or PHATRDRAFT_50397 or PHATRDRAFT_54974

54. Triacylglycerol acylhydrolase (16:1(9Z)/14:0/16:0)
   H2O + Triacylglycerol (16:1(9Z)/14:0/16:0) -> 1,2-Diacyl-sn-glycerol(16:1(9Z)/14:0) + H+ + Hexadecanoate (n-C16:0)  (cytosol)
   Genes: PHATRDRAFT_46753 or PHATRDRAFT_37711 or PHATRDRAFT_1971 or PHATRDRAFT_48799 or PHATRDRAFT_43463 or PHATRDRAFT_50397 or PHATRDRAFT_54974

55. Triacylglycerol acylhydrolase (16:0/16:0/16:0)
   H2O + Triacylglycerol (16:0/16:0/16:0) -> 1,2-Diacyl-sn-glycerol (dihexadecanoyl, n-C16:0) + H+ + Hexadecanoate (n-C16:0)  (cytosol)
   Genes: PHATRDRAFT_46753 or PHATRDRAFT_37711 or PHATRDRAFT_1971 or PHATRDRAFT_48799 or PHATRDRAFT_43463 or PHATRDRAFT_50397 or PHATRDRAFT_54974

56. Triacylglycerol acylhydrolase (16:0/20:5(5Z,8Z,11Z,14Z,17Z)/20:4(5Z,8Z,11Z,14Z))
   H2O + Triacylglycerol (16:0/20:5(5Z,8Z,11Z,14Z,17Z)/20:4(5Z,8Z,11Z,14Z)) -> 1,2-Diacyl-sn-glycerol(16:0/20:5(5Z,8Z,11Z,14Z,17Z)) + Arachidonic acid + H+  (cytosol)
   Genes: PHATRDRAFT_46753 or PHATRDRAFT_37711 or PHATRDRAFT_1971 or PHATRDRAFT_48799 or PHATRDRAFT_43463 or PHATRDRAFT_50397 or PHATRDRAFT_54974

57. Triacylglycerol acylhydrolase (16:0/20:5(5Z,8Z,11Z,14Z,17Z)/22:6(4Z,7Z,10Z,13Z,16Z,19Z))
   H2O + Triacylglycerol (16:0/20:5(5Z,8Z,11Z,14Z,17Z)/22:6(4Z,7Z,10Z,13Z,16Z,19Z)) -> 1,2-Diacyl-sn-glycerol(16:0/20:5(5Z,8Z,11Z,14Z,17Z)) + Cervonic acid, C22:6 n-3 + H+  (cytosol)
   Genes: PHATRDRAFT_46753 or PHATRDRAFT_37711 or PHATRDRAFT_1971 or PHATRDRAFT_48799 or PHATRDRAFT_43463 or PHATRDRAFT_50397 or PHATRDRAFT_54974

58. Triacylglycerol acylhydrolase (16:0/20:5(5Z,8Z,11Z,14Z,17Z)/18:2(9Z,12Z))
   H2O + Triacylglycerol (16:0/20:5(5Z,8Z,11Z,14Z,17Z)/18:2(9Z,12Z)) -> 1,2-Diacyl-sn-glycerol(16:0/20:5(5Z,8Z,11Z,14Z,17Z)) + H+ + Linoleic acid (all cis C18:2) n-6  (cytosol)
   Genes: PHATRDRAFT_46753 or PHATRDRAFT_37711 or PHATRDRAFT_1971 or PHATRDRAFT_48799 or PHATRDRAFT_43463 or PHATRDRAFT_50397 or PHATRDRAFT_54974

59. Triacylglycerol acylhydrolase (16:1(9Z)/16:1(9Z)/18:2(9Z,12Z))
   H2O + Triacylglycerol (16:1(9Z)/16:1(9Z)/18:2(9Z,12Z)) -> 1,2-Diacyl-sn-glycerol (dihexadec-9-enoyl, n-C16:1) + H+ + Linoleic acid (all cis C18:2) n-6  (cytosol)
   Genes: PHATRDRAFT_46753 or PHATRDRAFT_37711 or PHATRDRAFT_1971 or PHATRDRAFT_48799 or PHATRDRAFT_43463 or PHATRDRAFT_50397 or PHATRDRAFT_54974

60. Triacylglycerol acylhydrolase (14:0/20:5(5Z,8Z,11Z,14Z,17Z)/16:0)
   H2O + Triacylglycerol (14:0/20:5(5Z,8Z,11Z,14Z,17Z)/16:0) -> 1,2-Diacyl-sn-glycerol(14:0/20:5(5Z,8Z,11Z,14Z,17Z)) + H+ + Hexadecanoate (n-C16:0)  (cytosol)
   Genes: PHATRDRAFT_46753 or PHATRDRAFT_37711 or PHATRDRAFT_1971 or PHATRDRAFT_48799 or PHATRDRAFT_43463 or PHATRDRAFT_50397 or PHATRDRAFT_54974

61. Triacylglycerol acylhydrolase (18:1(9Z)/16:1(9Z)/16:1(9Z))
   H2O + Triacylglycerol (18:1(9Z)/16:1(9Z)/16:1(9Z)) -> 1,2-Diacyl-sn-glycerol (1-(9Z)-octadecenoyl,2-(9Z)-hexadecenoyl, 18:1(9Z)/16:1(9Z)) + H+ + Hexadecenoate (n-C16:1)  (cytosol)
   Genes: PHATRDRAFT_46753 or PHATRDRAFT_37711 or PHATRDRAFT_1971 or PHATRDRAFT_48799 or PHATRDRAFT_43463 or PHATRDRAFT_50397 or PHATRDRAFT_54974

62. Diacylglycerol acylhydrolase (16:0/18:1(9Z))
   1,2-Diacyl-sn-glycerol (1-hexadecanoyl,2-(9Z)-octadecenoyl, 16:0/18:1(9Z)) + H2O -> H+ + 1-monoacylglycerol (16:0) + Octadecenoate (n-C18:1)  (cytosol)
   Genes: PHATRDRAFT_46753 or PHATRDRAFT_37711 or PHATRDRAFT_1971 or PHATRDRAFT_48799 or PHATRDRAFT_47614 or PHATRDRAFT_44231 or PHATRDRAFT_54974

63. Triacylglycerol acylhydrolase (14:0/20:5(5Z,8Z,11Z,14Z,17Z)/20:5(5Z,8Z,11Z,14Z,17Z))
   H2O + Triacylglycerol (14:0/20:5(5Z,8Z,11Z,14Z,17Z)/20:5(5Z,8Z,11Z,14Z,17Z)) -> 1,2-Diacyl-sn-glycerol(14:0/20:5(5Z,8Z,11Z,14Z,17Z)) + H+ + Timnodonic acid C20:5, n-3  (cytosol)
   Genes: PHATRDRAFT_46753 or PHATRDRAFT_37711 or PHATRDRAFT_1971 or PHATRDRAFT_48799 or PHATRDRAFT_43463 or PHATRDRAFT_50397 or PHATRDRAFT_54974

64. Triacylglycerol acylhydrolase (18:1(9Z)/20:5(5Z,8Z,11Z,14Z,17Z)/20:5(5Z,8Z,11Z,14Z,17Z))
   H2O + Triacylglycerol (18:1(9Z)/20:5(5Z,8Z,11Z,14Z,17Z)/20:5(5Z,8Z,11Z,14Z,17Z)) -> 1,2-Diacyl-sn-glycerol(18:1(9Z)/20:5(5Z,8Z,11Z,14Z,17Z)) + H+ + Timnodonic acid C20:5, n-3  (cytosol)
   Genes: PHATRDRAFT_46753 or PHATRDRAFT_37711 or PHATRDRAFT_1971 or PHATRDRAFT_48799 or PHATRDRAFT_43463 or PHATRDRAFT_50397 or PHATRDRAFT_54974

65. Triacylglycerol acylhydrolase (16:1(9Z)/20:5(5Z,8Z,11Z,14Z,17Z)/16:0)
   H2O + Triacylglycerol (16:1(9Z)/20:5(5Z,8Z,11Z,14Z,17Z)/16:0) -> 1,2-Diacyl-sn-glycerol(16:1(9Z)/20:5(5Z,8Z,11Z,14Z,17Z)) + H+ + Hexadecanoate (n-C16:0)  (cytosol)
   Genes: PHATRDRAFT_46753 or PHATRDRAFT_37711 or PHATRDRAFT_1971 or PHATRDRAFT_48799 or PHATRDRAFT_43463 or PHATRDRAFT_50397 or PHATRDRAFT_54974

66. Diacylglycerol acylhydrolase (16:1(9Z)/20:5(5Z,8Z,11Z,14Z,17Z))
   1,2-Diacyl-sn-glycerol(16:1(9Z)/20:5(5Z,8Z,11Z,14Z,17Z)) + H2O -> H+ + 1-acylglycerol (16:1(9Z)) + Timnodonic acid C20:5, n-3  (cytosol)
   Genes: PHATRDRAFT_46753 or PHATRDRAFT_37711 or PHATRDRAFT_1971 or PHATRDRAFT_48799 or PHATRDRAFT_47614 or PHATRDRAFT_44231 or PHATRDRAFT_54974

67. Triacylglycerol acylhydrolase (20:5(5Z,8Z,11Z,14Z,17Z)/20:5(5Z,8Z,11Z,14Z,17Z)/16:0)
   H2O + Triacylglycerol (20:5(5Z,8Z,11Z,14Z,17Z)/20:5(5Z,8Z,11Z,14Z,17Z)/16:0) -> 1,2-Diacyl-sn-glycerol(20:5(5Z,8Z,11Z,14Z,17Z)/20:5(5Z,8Z,11Z,14Z,17Z)) + H+ + Hexadecanoate (n-C16:0)  (cytosol)
   Genes: PHATRDRAFT_46753 or PHATRDRAFT_37711 or PHATRDRAFT_1971 or PHATRDRAFT_48799 or PHATRDRAFT_43463 or PHATRDRAFT_50397 or PHATRDRAFT_54974

68. Diacylglycerol acylhydrolase (20:5(5Z,8Z,11Z,14Z,17Z)/20:5(5Z,8Z,11Z,14Z,17Z))
   1,2-Diacyl-sn-glycerol(20:5(5Z,8Z,11Z,14Z,17Z)/20:5(5Z,8Z,11Z,14Z,17Z)) + H2O -> H+ + 1-acylglycerol (20:5(5Z,8Z,11Z,14Z,17Z)) + Timnodonic acid C20:5, n-3  (cytosol)
   Genes: PHATRDRAFT_46753 or PHATRDRAFT_37711 or PHATRDRAFT_1971 or PHATRDRAFT_48799 or PHATRDRAFT_47614 or PHATRDRAFT_44231 or PHATRDRAFT_54974

69. 1-acylglycerol acylhydrolase (20:5(5Z,8Z,11Z,14Z,17Z))
   H2O + 1-acylglycerol (20:5(5Z,8Z,11Z,14Z,17Z)) -> Glycerol + H+ + Timnodonic acid C20:5, n-3  (cytosol)
   Genes: PHATRDRAFT_46753 or PHATRDRAFT_37711 or PHATRDRAFT_43593 or PHATRDRAFT_54974 or PHATRDRAFT_41254 or PHATRDRAFT_34489

70. Triacylglycerol acylhydrolase (16:1(9Z)/20:4(5Z,8Z,11Z,14Z)/16:1(9Z))
   H2O + Triacylglycerol (16:1(9Z)/20:4(5Z,8Z,11Z,14Z)/16:1(9Z)) -> 1,2-Diacyl-sn-glycerol(16:1(9Z)/20:4(5Z,8Z,11Z,14Z)) + H+ + Hexadecenoate (n-C16:1)  (cytosol)
   Genes: PHATRDRAFT_46753 or PHATRDRAFT_37711 or PHATRDRAFT_1971 or PHATRDRAFT_48799 or PHATRDRAFT_43463 or PHATRDRAFT_50397 or PHATRDRAFT_54974

71. Triacylglycerol acylhydrolase (16:0/16:1(9Z)/16:0)
   H2O + Triacylglycerol (16:0/16:1(9Z)/16:0) -> 1,2-Diacyl-sn-glycerol(16:0/16:1(9Z)) + H+ + Hexadecanoate (n-C16:0)  (cytosol)
   Genes: PHATRDRAFT_46753 or PHATRDRAFT_37711 or PHATRDRAFT_1971 or PHATRDRAFT_48799 or PHATRDRAFT_43463 or PHATRDRAFT_50397 or PHATRDRAFT_54974

72. Triacylglycerol acylhydrolase (16:1(9Z)/14:0/16:1(9Z))
   H2O + Triacylglycerol (16:1(9Z)/14:0/16:1(9Z)) -> 1,2-Diacyl-sn-glycerol(16:1(9Z)/14:0) + H+ + Hexadecenoate (n-C16:1)  (cytosol)
   Genes: PHATRDRAFT_46753 or PHATRDRAFT_37711 or PHATRDRAFT_1971 or PHATRDRAFT_48799 or PHATRDRAFT_43463 or PHATRDRAFT_50397 or PHATRDRAFT_54974

73. Triacylglycerol acylhydrolase (16:1(9Z)/20:5(5Z,8Z,11Z,14Z,17Z)/18:3(6Z,9Z,12Z))
   H2O + Triacylglycerol (16:1(9Z)/20:5(5Z,8Z,11Z,14Z,17Z)/18:3(6Z,9Z,12Z)) -> 1,2-Diacyl-sn-glycerol(16:1(9Z)/20:5(5Z,8Z,11Z,14Z,17Z)) + H+ + Gamma-linolenic acid  (cytosol)
   Genes: PHATRDRAFT_46753 or PHATRDRAFT_37711 or PHATRDRAFT_1971 or PHATRDRAFT_48799 or PHATRDRAFT_43463 or PHATRDRAFT_50397 or PHATRDRAFT_54974

74. Triacylglycerol acylhydrolase (16:1(9Z)/20:5(5Z,8Z,11Z,14Z,17Z)/20:4(5Z,8Z,11Z,14Z))
   H2O + Triacylglycerol (16:1(9Z)/20:5(5Z,8Z,11Z,14Z,17Z)/20:4(5Z,8Z,11Z,14Z)) -> 1,2-Diacyl-sn-glycerol(16:1(9Z)/20:5(5Z,8Z,11Z,14Z,17Z)) + Arachidonic acid + H+  (cytosol)
   Genes: PHATRDRAFT_46753 or PHATRDRAFT_37711 or PHATRDRAFT_1971 or PHATRDRAFT_48799 or PHATRDRAFT_43463 or PHATRDRAFT_50397 or PHATRDRAFT_54974

75. Triacylglycerol acylhydrolase (16:1(9Z)/20:5(5Z,8Z,11Z,14Z,17Z)/22:6(4Z,7Z,10Z,13Z,16Z,19Z))
   H2O + Triacylglycerol (16:1(9Z)/20:5(5Z,8Z,11Z,14Z,17Z)/22:6(4Z,7Z,10Z,13Z,16Z,19Z)) -> 1,2-Diacyl-sn-glycerol(16:1(9Z)/20:5(5Z,8Z,11Z,14Z,17Z)) + Cervonic acid, C22:6 n-3 + H+  (cytosol)
   Genes: PHATRDRAFT_46753 or PHATRDRAFT_37711 or PHATRDRAFT_1971 or PHATRDRAFT_48799 or PHATRDRAFT_43463 or PHATRDRAFT_50397 or PHATRDRAFT_54974

76. Triacylglycerol acylhydrolase (16:1(9Z)/20:5(5Z,8Z,11Z,14Z,17Z)/18:2(9Z,12Z))
   H2O + Triacylglycerol (16:1(9Z)/20:5(5Z,8Z,11Z,14Z,17Z)/18:2(9Z,12Z)) -> 1,2-Diacyl-sn-glycerol(16:1(9Z)/20:5(5Z,8Z,11Z,14Z,17Z)) + H+ + Linoleic acid (all cis C18:2) n-6  (cytosol)
   Genes: PHATRDRAFT_46753 or PHATRDRAFT_37711 or PHATRDRAFT_1971 or PHATRDRAFT_48799 or PHATRDRAFT_43463 or PHATRDRAFT_50397 or PHATRDRAFT_54974

77. Triacylglycerol acylhydrolase (16:1(9Z)/20:5(5Z,8Z,11Z,14Z,17Z)/18:1(9Z))
   H2O + Triacylglycerol (16:1(9Z)/20:5(5Z,8Z,11Z,14Z,17Z)/18:1(9Z)) -> 1,2-Diacyl-sn-glycerol(16:1(9Z)/20:5(5Z,8Z,11Z,14Z,17Z)) + H+ + Octadecenoate (n-C18:1)  (cytosol)
   Genes: PHATRDRAFT_46753 or PHATRDRAFT_37711 or PHATRDRAFT_1971 or PHATRDRAFT_48799 or PHATRDRAFT_43463 or PHATRDRAFT_50397 or PHATRDRAFT_54974

78. Triacylglycerol acylhydrolase (14:0/20:5(5Z,8Z,11Z,14Z,17Z)/16:1(9Z))
   H2O + Triacylglycerol (14:0/20:5(5Z,8Z,11Z,14Z,17Z)/16:1(9Z)) -> 1,2-Diacyl-sn-glycerol(14:0/20:5(5Z,8Z,11Z,14Z,17Z)) + H+ + Hexadecenoate (n-C16:1)  (cytosol)
   Genes: PHATRDRAFT_46753 or PHATRDRAFT_37711 or PHATRDRAFT_1971 or PHATRDRAFT_48799 or PHATRDRAFT_43463 or PHATRDRAFT_50397 or PHATRDRAFT_54974

79. Triacylglycerol acylhydrolase (16:0/20:5(5Z,8Z,11Z,14Z,17Z)/16:0)
   H2O + Triacylglycerol (16:0/20:5(5Z,8Z,11Z,14Z,17Z)/16:0) -> 1,2-Diacyl-sn-glycerol(16:0/20:5(5Z,8Z,11Z,14Z,17Z)) + H+ + Hexadecanoate (n-C16:0)  (cytosol)
   Genes: PHATRDRAFT_46753 or PHATRDRAFT_37711 or PHATRDRAFT_1971 or PHATRDRAFT_48799 or PHATRDRAFT_43463 or PHATRDRAFT_50397 or PHATRDRAFT_54974

80. Triacylglycerol acylhydrolase (16:0/16:1(9Z)/16:1(9Z))
   H2O + Triacylglycerol (16:0/16:1(9Z)/16:1(9Z)) -> 1,2-Diacyl-sn-glycerol(16:0/16:1(9Z)) + H+ + Hexadecenoate (n-C16:1)  (cytosol)
   Genes: PHATRDRAFT_46753 or PHATRDRAFT_37711 or PHATRDRAFT_1971 or PHATRDRAFT_48799 or PHATRDRAFT_43463 or PHATRDRAFT_50397 or PHATRDRAFT_54974

81. Triacylglycerol acylhydrolase (20:5(5Z,8Z,11Z,14Z,17Z)/20:5(5Z,8Z,11Z,14Z,17Z)/18:2(9Z,12Z))
   H2O + Triacylglycerol (20:5(5Z,8Z,11Z,14Z,17Z)/20:5(5Z,8Z,11Z,14Z,17Z)/18:2(9Z,12Z)) -> 1,2-Diacyl-sn-glycerol(20:5(5Z,8Z,11Z,14Z,17Z)/20:5(5Z,8Z,11Z,14Z,17Z)) + H+ + Linoleic acid (all cis C18:2) n-6  (cytosol)
   Genes: PHATRDRAFT_46753 or PHATRDRAFT_37711 or PHATRDRAFT_1971 or PHATRDRAFT_48799 or PHATRDRAFT_43463 or PHATRDRAFT_50397 or PHATRDRAFT_54974

82. Triacylglycerol acylhydrolase (20:5(5Z,8Z,11Z,14Z,17Z)/20:5(5Z,8Z,11Z,14Z,17Z)/18:3(6Z,9Z,12Z))
   H2O + Triacylglycerol (20:5(5Z,8Z,11Z,14Z,17Z)/20:5(5Z,8Z,11Z,14Z,17Z)/18:3(6Z,9Z,12Z)) -> 1,2-Diacyl-sn-glycerol(20:5(5Z,8Z,11Z,14Z,17Z)/20:5(5Z,8Z,11Z,14Z,17Z)) + H+ + Gamma-linolenic acid  (cytosol)
   Genes: PHATRDRAFT_46753 or PHATRDRAFT_37711 or PHATRDRAFT_1971 or PHATRDRAFT_48799 or PHATRDRAFT_43463 or PHATRDRAFT_50397 or PHATRDRAFT_54974

83. Triacylglycerol acylhydrolase (20:5(5Z,8Z,11Z,14Z,17Z)/20:5(5Z,8Z,11Z,14Z,17Z)/22:6(4Z,7Z,10Z,13Z,16Z,19Z))
   H2O + Triacylglycerol (20:5(5Z,8Z,11Z,14Z,17Z)/20:5(5Z,8Z,11Z,14Z,17Z)/22:6(4Z,7Z,10Z,13Z,16Z,19Z)) -> 1,2-Diacyl-sn-glycerol(20:5(5Z,8Z,11Z,14Z,17Z)/20:5(5Z,8Z,11Z,14Z,17Z)) + Cervonic acid, C22:6 n-3 + H+  (cytosol)
   Genes: PHATRDRAFT_46753 or PHATRDRAFT_37711 or PHATRDRAFT_1971 or PHATRDRAFT_48799 or PHATRDRAFT_43463 or PHATRDRAFT_50397 or PHATRDRAFT_54974

84. Triacylglycerol acylhydrolase (16:0/20:5(5Z,8Z,11Z,14Z,17Z)/20:5(5Z,8Z,11Z,14Z,17Z))
   H2O + Triacylglycerol (16:0/20:5(5Z,8Z,11Z,14Z,17Z)/20:5(5Z,8Z,11Z,14Z,17Z)) -> 1,2-Diacyl-sn-glycerol(16:0/20:5(5Z,8Z,11Z,14Z,17Z)) + H+ + Timnodonic acid C20:5, n-3  (cytosol)
   Genes: PHATRDRAFT_46753 or PHATRDRAFT_37711 or PHATRDRAFT_1971 or PHATRDRAFT_48799 or PHATRDRAFT_43463 or PHATRDRAFT_50397 or PHATRDRAFT_54974

85. Triacylglycerol acylhydrolase (16:1(9Z)/20:5(5Z,8Z,11Z,14Z,17Z)/16:1(9Z))
   H2O + Triacylglycerol (16:1(9Z)/20:5(5Z,8Z,11Z,14Z,17Z)/16:1(9Z)) -> 1,2-Diacyl-sn-glycerol(16:1(9Z)/20:5(5Z,8Z,11Z,14Z,17Z)) + H+ + Hexadecenoate (n-C16:1)  (cytosol)
   Genes: PHATRDRAFT_46753 or PHATRDRAFT_37711 or PHATRDRAFT_1971 or PHATRDRAFT_48799 or PHATRDRAFT_43463 or PHATRDRAFT_50397 or PHATRDRAFT_54974